Ortholog: dimethylamine---corrinoid protein Co-methyltransferase
KEGG ortholog K16178
Symbol: mtbB
EC: 2.1.1.249

Reactions catalysed:
* Dimethylamine + Coenzyme M <=> 2-(Methylthio)ethanesulfonate + Methylamine (R09999)
* Dimethylamine + Co(I) corrinoid protein <=> Methylamine + Methyl-Co(III) corrinoid protein (R10015)

Pathways:
* Methane metabolism (map00680)
* Metabolic pathways (map01100)
* Microbial metabolism in diverse environments (map01120)
* Carbon metabolism (map01200)

Modules:
* Methanogenesis, methylamine/dimethylamine/trimethylamine => methane (M00563)

Functional classification:
* Enzymes > 2. Transferases > 2.1  Transferring one-carbon groups > 2.1.1  Methyltransferases > 2.1.1.249  dimethylamine---corrinoid protein Co-methyltransferase

References:
* Soares JA et al. The residue mass of L-pyrrolysine in three distinct methylamine methyltransferases. J Biol Chem 280:36962-9 (2005) doi:10.1074/jbc.M506402200
* Ferguson DJ Jr et al. Reconstitution of dimethylamine:coenzyme M methyl transfer with a discrete corrinoid protein and two methyltransferases purified from Methanosarcina barkeri. J Biol Chem 275:29053-60 (2000) doi:10.1074/jbc.M910218199
